# CTRG_05054 regulon

Organism: Candida tropicalis MYA 3404
Source: YEASTRACT+
Targets: 5 genes: 0 with DNA binding evidence, 5 with expression evidence, 0 with both
Sign: positive means that the factor raises the gene's expression

RT-PCR - wt vs TF mutant (indirect evidence; PMID 29030879). Strain MYA-3404. Condition: Lee's GlcNAc medium (pH 6.8),  25.C. Genes negatively regulated (3):
CTRG_03345, CTRG_04350, CTRG_00608

RT-PCR - wt vs TF mutant (indirect evidence; PMID 29030879). Strain MYA-3404. Condition: Growth on Lee's GlcNAc medium, pH 8.5, 6h-8h, 25.C. Genes positively regulated (1):
CTRG_04296

RT-PCR - wt vs TF mutant (indirect evidence; PMID 29030879). Strain MYA-3404. Condition: Growth on Lee's GlcNAc medium, pH 4, 6h-8h, 25.C. Genes negatively regulated (1):
CTRG_03942

RT-PCR - wt vs TF mutant (indirect evidence; PMID 29030879). Strain MYA-3404. Condition: Growth on Lee's GlcNAc medium, pH 8.5, 6h-8h, 25.C. Genes negatively regulated (1):
CTRG_03942

Systematic name: CTRG_05054
Product: transcription factor CUP9
